EC 7.6.2.2: ABC-type xenobiotic transporter (BRENDA) (part 11 of 19)

Ki:
- data for drug inhibition of the basal ATPase activity; Homo sapiens [Al-Shawi 2003]
- inhibition kinetics, overview; Homo sapiens [Wesolowska 2009]
- 0.00028-0.00034 mM for 1,13-bis[4'-(4H-chromen-4-on-2-yl)phenyl]-N-(benzyl)-1,4,10,13-tetraoxa-7-azatridecane (at 37°C, pH not specified in the publication); Homo sapiens [Chan 2012]
- 0.00042 mM for (2aR,6aS,12bR,14bS)-10,17-dimethoxy-3,3,6,6-tetramethyl-2a,3,6a,7,12b,14b-hexahydro-2H,6H-chromeno[3,4-c]chromeno[4',3':4,5]pyrano[3,2-h]chromene-13,14-dione (recombinant MDR1in NIH-3T3 cells); Homo sapiens [Jimenez-Alonso 2008]
- 0.00051 mM for (6aS,9bR,15aS,18bR)-3,12-dimethoxy-7,7,16,16-tetramethyl-6a,15a,16,18b-tetrahydro-6H,15H-chromeno[3,4-c]chromeno[4',3':4,5]pyrano[2,3-g]chromene-9,18(7H,9bH)-dione (recombinant MDR1in NIH-3T3 cells); Homo sapiens [Jimenez-Alonso 2008]
- 0.0006 mM for Hoechst 33342 (at pH 7.5 and 37°C); Streptomyces peucetius [Li 2014]
- 0.00077 mM for (2R,4aR,7bR,9R,11aR,14bR)-2,5,5,9,12,12-hexamethyl-1,3,4,4a,5,8,9,10,11,11a,12,14b-dodecahydrobenzo[c]isochromeno[3,4-g]chromene-7,14(2H,7bH)-dione (recombinant MDR1in NIH-3T3 cells); Homo sapiens [Jimenez-Alonso 2008]
- 0.001 mM for (2aR,6aR,12bS,14bS)-10,17-dimethoxy-3,3,6,6-tetramethyl-2a,3,6a,7,12b,14b-hexahydro-2H,6H-chromeno[3,4-c]chromeno[4',3':4,5]pyrano[3,2-h]chromene-13,14-dione (recombinant MDR1in NIH-3T3 cells); Homo sapiens [Jimenez-Alonso 2008]
- 0.001 mM for (6aS,9bR,15aS,18bR)-2,4,11,13-tetrabromo-7,7,16,16-tetramethyl-6a,15a,16,18b-tetrahydro-6H,15H-chromeno[3,4-c]chromeno[4',3':4,5]pyrano[2,3-g]chromene-9,18(7H,9bH)-dione (recombinant MDR1in NIH-3T3 cells); Homo sapiens [Jimenez-Alonso 2008]
- 0.002 mM for cyclosporine A (pH and temperature not specified in the publication); Homo sapiens [Swartz 2014]
- 0.002 mM for N-methyl-N-(9-phenyl-2,3,6,7-tetrahydro-1H,5H,12H-pyrido[3,2,1-ij]thiochromeno[2,3-f]quinolin-12-ylidene)methanaminium hexafluorophosphate (pH 7.4, 37°C); Mus musculus [Tombline 2008]
- 0.007 mM for N-methyl-N-(9-phenyl-2,3,6,7-tetrahydro-1H,5H,12H-pyrido[3,2,1-ij]selenochromeno[2,3-f]quinolin-12-ylidene)methanaminium hexafluorophosphate (pH 7.4, 37°C); Mus musculus [Tombline 2008]
- 0.008 mM for 3,6-bis(dimethylamino)-9-(4-dimethylaminophenyl)-thioxanthylium hexafluorophosphate (pH 7.4, 37°C); Mus musculus [Tombline 2008]
- 0.0094 mM for verapamil (at pH 7.5 and 37°C); Streptomyces peucetius [Li 2014]
- 0.012 mM for rifampicin (at pH 7.5 and 37°C); Streptomyces peucetius [Li 2014]
- 0.018 mM for methadone (22°C, pH 7.4, inhibition of paclitaxel transport); Homo sapiens [Hemauer 2009]
- 0.044 mM for buprenorphine (22°C, pH 7.4, inhibition of paclitaxel transport); Homo sapiens [Hemauer 2009]
- 0.09 mM for buprenorphine (22°C, pH 7.4, inhibition of paclitaxel transport); Homo sapiens [Hemauer 2009]
- 0.36 mM for ATPgammaS (pH 7.5, 37°C); Cricetulus griseus [Siarheyeva 2010]
- 0.53 mM for ADP (pH 7.5, 37°C); Cricetulus griseus [Siarheyeva 2010]
- 1.6 mM for AMP-imidodiphosphate (pH 7.5, 37°C, sigmoidal inhibition plot, Hill coefficient n=1.77); Cricetulus griseus [Siarheyeva 2010]

IC50:
- 0.000000001 mM for cyclosporin A (inhibits daunorubicin transport, IC50: 0.001 nM); Homo sapiens [Wang 2001]
- 0.000000004 mM for verapamil (inhibits daunorubicin transport, IC50: 0.004 nM); Homo sapiens [Wang 2001]
- 0.000000011 mM for loratadine (inhibits daunorubicin transport, IC50: 0.011 nM, much less inhibitory than cyclosporin A or verapamil, 43% of the inhibition caused by vanadate); Homo sapiens [Wang 2001]
- 0.000000043 mM for desloratadine (weakly inhibits daunorubicin transport, 19% of the inhibition caused by vanadate, IC50: 0.043 nM, desloratadine is no significant inhibitor of P-gp and should not cause clinical drug interactions with agents that are P-gp substrates); Homo sapiens [Wang 2001]
- 0.00019 mM for Kol43 (at 37°C, pH not specified in the publication); Homo sapiens [Murakami 2017]
- 0.00025 mM for (1Z,4E)-1,5-bis[3,5-bis(methoxymethoxy)phenyl]-2-chloropenta-1,4-dien-3-one (at 37°C, pH not specified in the publication); Homo sapiens [Murakami 2017]
- 0.0003 mM for bis[(4aS,6R,8aS)-3-methoxy-11-methyl-5,6,9,10,11,12-hexahydro-4aH-[1]benzofuro[3a,3,2-ef][2]benzazepin-6-yl] decanedioate (22°C, pH 7.4, inhibition of verapamil efflux in MCF-7/DX1 (breast adenocarcinoma) cells that over-express P-gp); Homo sapiens [Namanja 2009]
- 0.00031 mM for (1E,4E)-1-(4-hydroxy-3,5-dimethoxyphenyl)-5-(3,4,5-trimethoxyphenyl)penta-1,4-dien-3-one (at 37°C, pH not specified in the publication); Homo sapiens [Murakami 2017]
- 0.00037 mM for (1Z,4E)-5-[3,5-bis(methoxymethoxy)phenyl]-2-bromo-1-[2-bromo-3,5-bis(methoxymethoxy)phenyl]penta-1,4-dien-3-one (at 37°C, pH not specified in the publication); Homo sapiens [Murakami 2017]
- 0.0004 mM for D-alpha-tocopheryl polyethylene glycol 1000 succinate (37°C, presence of nicardipine); Homo sapiens [Collnot 2007]
- 0.0005 mM for bis[(4aS,6R,8aS)-3-methoxy-11-methyl-5,6,9,10,11,12-hexahydro-4aH-[1]benzofuro[3a,3,2-ef][2]benzazepin-6-yl] decanedioate (22°C, pH 7.4, inhibition of doxorubicin efflux in MCF-7/DX1 (breast adenocarcinoma) cells that over-express P-gp); Homo sapiens [Namanja 2009]
- 0.00051 mM for (1E,4E)-1,5-bis[3,4-bis(methoxymethoxy)phenyl]penta-1,4-dien-3-one (at 37°C, pH not specified in the publication); Homo sapiens [Murakami 2017]
- 0.00051 mM for Hoechst 33342 (at pH 7.5 and 37°C); Streptomyces peucetius [Li 2014]
- 0.0006 mM for bis[(4aS,6R,8aS)-3-methoxy-11-methyl-5,6,9,10,11,12-hexahydro-4aH-[1]benzofuro[3a,3,2-ef][2]benzazepin-6-yl] decanedioate (22°C, pH 7.4, inhibition of rhodamine 123 efflux in MCF-7/DX1 (breast adenocarcinoma) cells that over-express P-gp); Homo sapiens [Namanja 2009]
- 0.00062 mM for curcumin (at 37°C, pH not specified in the publication); Homo sapiens [Murakami 2017]
- 0.00082 mM for D-alpha-tocopheryl polyethylene glycol 1000 succinate (37°C, presence of quinidine); Homo sapiens [Collnot 2007]
- 0.001 mM for quercetin; Homo sapiens [Russel 2008]
- 0.001-0.012 mM for dipyridamole; Homo sapiens [Russel 2008]
- 0.0011 mM for rhodamine 101 (pH 7.5, 37°C); Saccharomyces cerevisiae [Grigoras 2008]
- 0.0012 mM for rhodamine 6G (pH 7.5, 37°C); Saccharomyces cerevisiae [Grigoras 2008]
- 0.0016 mM for bis[(4aS,6R,8aS)-3-methoxy-11-methyl-5,6,9,10,11,12-hexahydro-4aH-[1]benzofuro[3a,3,2-ef][2]benzazepin-6-yl] decanedioate (22°C, pH 7.4, inhibition of daunomycin efflux in MCF-7/DX1 (breast adenocarcinoma) cells that over-express P-gp); Homo sapiens [Namanja 2009]
- 0.002 mM for sulindac; Homo sapiens [Russel 2008]
- 0.002-0.01 mM for MK571; Homo sapiens [Russel 2008]
- 0.0023 mM for N-methyl-N-(9-phenyl-2,3,6,7-tetrahydro-1H,5H,12H-pyrido[3,2,1-ij]selenochromeno[2,3-f]quinolin-12-ylidene)methanaminium hexafluorophosphate (pH 7.4, 37°C, recombinant enzyme); Homo sapiens [Gannon 2009]
- 0.0028 mM for (2E,4E)-8-methyl-2,4-bis[(pyridin-4-yl)methylidene]-8-azabicyclo[3.2.1]octan-3-one (pH and temperature not specified in the publication); Homo sapiens [Revalde 2015]
- 0.00318 mM for D-alpha-tocopheryl polyethylene glycol 1000 succinate (37°C, presence of verapamil); Homo sapiens [Collnot 2007]
- 0.00325 mM for D-alpha-tocopheryl polyethylene glycol 1000 succinate (37°C, presence of progesterone); Homo sapiens [Collnot 2007]
- 0.005-0.022 mM for indomethacin; Homo sapiens [Russel 2008]
- 0.0053 mM for N-[6-(dimethylamino)-9-[5-(piperidin-1-ylcarbonyl)thiophen-2-yl]-3H-telluroxanthen-3-ylidene]-N-methylmethanaminium hexafluorophosphate (pH 7.4, 37°C, recombinant enzyme); Homo sapiens [Gannon 2009]
- 0.0059 mM for rhodamine B (pH 7.5, 37°C); Saccharomyces cerevisiae [Grigoras 2008]
- 0.006 mM for beta,gamma-methylene adenosine 5'-triphosphate (pH 7.5, 37°C); Cricetulus griseus [Siarheyeva 2010]
- 0.0065 mM for acacetin (pH 7.4, 37°C); Homo sapiens [Wesolowska 2009]
- 0.0068 mM for N-[9-[4-(dimethylamino)phenyl]-2,3,6,7-tetrahydro-1H,5H,12H-pyrido[3,2,1-ij]selenochromeno[2,3-f]quinolin-12-ylidene]-N-methylmethanaminium bromide (pH 7.4, 37°C, recombinant enzyme); Homo sapiens [Gannon 2009]
- 0.0069 mM for oligomycin (pH 7.5, 37°C); Saccharomyces cerevisiae [Grigoras 2008]
- 0.007 mM for morin (pH 7.4, 37°C); Homo sapiens [Wesolowska 2009]
- 0.0078 mM for vinblastine (at pH 7.5 and 37°C); Streptomyces peucetius [Li 2014]
- 0.0079 mM for N-[6-(dimethylamino)-9-[5-(piperidin-1-ylcarbonyl)thiophen-2-yl]-3H-thioxanthen-3-ylidene]-N-methylmethanaminium hexafluorophosphate (pH 7.4, 37°C, recombinant enzyme); Homo sapiens [Gannon 2009]
- 0.009 mM for N-[6-(dimethylamino)-9-[5-(piperidin-1-ylcarbonyl)thiophen-2-yl]-3H-telluroxanthen-3-ylidene]-N-methylmethanaminium hexafluorophosphate (pH 7.4, 37°C, recombinant enzyme); Homo sapiens [Gannon 2009]
- 0.009 mM for verapamil (at pH 7.5 and 37°C); Streptomyces peucetius [Li 2014]
- 0.01 mM for losartan; Homo sapiens [Russel 2008]
- 0.011 mM for vanadate (at pH 7.5 and 37°C); Streptomyces peucetius [Li 2014]
- 0.014 mM for rifampicin (at pH 7.5 and 37°C); Streptomyces peucetius [Li 2014]
- 0.0161 mM for curcumin (with calcein as substrate, pH and temperature not specified in the publication); Homo sapiens [Revalde 2015]
- 0.0169 mM for curcumin (with 2,7-bis-(2-carboxyethyl)-5-(and-6)-carboxyfluorescein as substrate, pH and temperature not specified in the publication); Homo sapiens [Revalde 2015]
- 0.02 mM for sildenafil; Homo sapiens [Russel 2008]
- 0.0236 mM for N-[9-[3-(dimethylamino)phenyl]-2,3,6,7-tetrahydro-1H,5H,12H-pyrido[3,2,1-ij]selenochromeno[2,3-f]quinolin-12-ylidene]-N-methylmethanaminium bromide (pH 7.4, 37°C, recombinant enzyme); Homo sapiens [Gannon 2009]
- 0.033 mM for Ethidium bromide (at pH 7.5 and 37°C); Streptomyces peucetius [Li 2014]
- 0.035 mM for celecoxib; Homo sapiens [Russel 2008]
- 0.04 mM for apigenin (pH 7.4, 37°C); Homo sapiens [Wesolowska 2009]
- 0.042 mM for verapamil (pH 7.5, 37°C); Saccharomyces cerevisiae [Grigoras 2008]
- 0.049 mM for quinidine (at pH 7.5 and 37°C); Streptomyces peucetius [Li 2014]
- 0.0526 mM for myricetin (pH 7.4, 37°C); Homo sapiens [Wesolowska 2009]
- 0.062 mM for Colchicine (at pH 7.5 and 37°C); Streptomyces peucetius [Li 2014]
- 0.073 mM for doxorubicin (pH 7.5, 37°C); Saccharomyces cerevisiae [Grigoras 2008]
- 0.1 mM for probenecid; Homo sapiens [Russel 2008]
- 0.134 mM for beta-sitosterol-O-glucoside (37°C, pH is not specified in the publication. Rhodamine 123 efflux assay, in leukaemia cell line CEM/ADR5000); Homo sapiens [El-Readi 2010]
- 0.16 mM for 2-[4-(3-ethoxy-1-propenyl)phenyl]-4,5-bis-[4-(2-propylamino)phenyl]-1H-imidazole (pH and temperature not specified in the publication); Homo sapiens [Zhang 2010]
- 0.169 mM for neohesperidin (37°C, pH is not specified in the publication. Rhodamine 123 efflux assay, in leukaemia cell line CEM/ADR5000); Homo sapiens [El-Readi 2010]
- 0.174 mM for neohesperidin (37°C, pH is not specified in the publication. Rhodamine 123 efflux assay, in CACO-2 cells); Homo sapiens [El-Readi 2010]
- 0.195 mM for hesperidin (37°C, pH is not specified in the publication. Rhodamine 123 efflux assay, in CACO-2 cells); Homo sapiens [El-Readi 2010]
- 0.21 mM for 5'-O-[4-(fluorosulfonyl)benzoyl]adenosine (hydrolysis of ATP, pH 7.5, 37°C); Homo sapiens [Ohnuma 2011]
- 0.21 mM for stigmasterol (37°C, pH is not specified in the publication. Rhodamine 123 efflux assay, in leukaemia cell line CEM/ADR5000); Homo sapiens [El-Readi 2010]
- 0.22 mM for deacetylnomilin (37°C, pH is not specified in the publication. Rhodamine 123 efflux assay, in leukaemia cell line CEM/ADR5000); Homo sapiens [El-Readi 2010]
- 0.23 mM for hesperidin (37°C, pH is not specified in the publication. Rhodamine 123 efflux assay, in leukaemia cell line CEM/ADR5000); Homo sapiens [El-Readi 2010]
- 0.285 mM for limonin (37°C, pH is not specified in the publication. Rhodamine 123 efflux assay, in leukaemia cell line CEM/ADR5000); Homo sapiens [El-Readi 2010]
- 0.338 mM for beta-sitosterol-O-glucoside (37°C, pH is not specified in the publication. Rhodamine 123 efflux assay, in CACO-2 cells); Homo sapiens [El-Readi 2010]
- 0.387 mM for stigmasterol (37°C, pH is not specified in the publication. Rhodamine 123 efflux assay, in CACO-2 cells); Homo sapiens [El-Readi 2010]
- 0.478 mM for deacetylnomilin (37°C, pH is not specified in the publication. Rhodamine 123 efflux assay, in CACO-2 cells); Homo sapiens [El-Readi 2010]
- 0.52 mM for limonin (37°C, pH is not specified in the publication. Rhodamine 123 efflux assay, in CACO-2 cells); Homo sapiens [El-Readi 2010]
- 0.68 mM for 5'-O-[4-(fluorosulfonyl)benzoyl]adenosine (binding of 8-azido-ATP, pH 7.5, 37°C); Homo sapiens [Ohnuma 2011]
- 0.75 mM for 4-(2-aminoethyl)benzenesulfonylfluoride; Homo sapiens [Russel 2008]
- 2.25 mM for vanadate (wild-type, pH 7.5, 37°C); Plasmodium falciparum [Lekostaj 2008]
- 3.65 mM for vanadate (mutant S1034C/D1246Y, pH 7.5, 37°C); Plasmodium falciparum [Lekostaj 2008]
- 4.29 mM for vanadate (mutant N1042D/D1246Y, pH 7.5, 37°C); Plasmodium falciparum [Lekostaj 2008]
- 4.36 mM for vanadate (mutant D1246Y, pH 7.5, 37°C); Plasmodium falciparum [Lekostaj 2008]
- 4.36 mM for vanadate (mutant S1034C, pH 7.5, 37°C); Plasmodium falciparum [Lekostaj 2008]
- 4.55 mM for vanadate (mutant N1042D, pH 7.5, 37°C); Plasmodium falciparum [Lekostaj 2008]
- 7 mM for vanadate (mutant S1034C/N1042D, pH 7.5, 37°C); Plasmodium falciparum [Lekostaj 2008]

KM:
- KD-values for several drugs; Bacillus subtilis [Steinfels 2004]
- Km values for stimulating rhodamine and rosamine derivatives, overview; Homo sapiens [Gannon 2009]
- dissociation constants of transported substrates, effect of cholesterol on ATP and drug binding to reconstituted Pgp, overview; Cricetulus griseus [Eckford 2008]
- kinetic data, kinetic model of drug transport; Cricetulus griseus, Homo sapiens [Al-Shawi 2003]
- kinetics and substrate specificities, overview; Drosophila melanogaster [Szeri 2009]
- substrate specificity, overview; Homo sapiens [Russel 2008]
- 0.000035 mM for leukotriene C4/in; Mus musculus [Paul 1996a]
- 0.000036 mM for leukotriene C4/in; Homo sapiens [Mao 2000]
- 0.00006 mM for N-(2'-deoxy-beta-D-ribofuranosyl)-5-cyclohexyl-1H-indole/in (37°C, pH not specified in the publication); Homo sapiens [Eng 2010]
- 0.000189 mM for aflatoxin B1-epoxide-GSH conjugate/in; Homo sapiens [Loe 1997]
- 0.0002 mM for vinblastine/in (37°C, pH not specified in the publication); Homo sapiens [Eng 2010]
- 0.00025 mM for leukotriene C4/in; Rattus norvegicus [Keppler 1997]
- 0.0003 mM for tetramethylrhodamine/in; Cricetulus griseus [Lu 2001]
- 0.000383 mM for nicardipine/in (pH 7.4, 37°C, chymotrypsin-cleaved enzyme); Homo sapiens [Sato 2009]
- 0.00039 mM for doxorubicin/in (in the presence of ATP, at pH 7.5 and 37°C); Streptomyces peucetius [Li 2014]
- 0.0004 mM for cyclosporine A/in (37°C, pH not specified in the publication); Homo sapiens [Eng 2010]
- 0.000614 mM for verapamil/in (pH 7.4, 37°C, trypsin-cleaved enzyme); Homo sapiens [Sato 2009]
- 0.000637 mM for verapamil/in (pH 7.4, 37°C, chymotrypsin-cleaved enzyme); Homo sapiens [Sato 2009]
- 0.000652 mM for nicardipine/in (pH 7.4, 37°C, trypsin-cleaved enzyme); Homo sapiens [Sato 2009]
- 0.000665 mM for paclitaxel/in (pH 7.4, 37°C, chymotrypsin-cleaved enzyme); Homo sapiens [Sato 2009]
- 0.000775 mM for paclitaxel/in (pH 7.4, 37°C, trypsin-cleaved enzyme); Homo sapiens [Sato 2009]
- 0.00078 mM for Hoechst 33342/in (in the presence of ATP, at pH 7.5 and 37°C); Streptomyces peucetius [Li 2014]
- 0.00085 mM for doxorubicin/in (37°C, pH not specified in the publication); Homo sapiens [Eng 2010]
- 0.000874 mM for paclitaxel/in (pH 7.4, 37°C, native enzyme); Homo sapiens [Sato 2009]
- 0.0009 mM for ATP (pH 7.5, 37°C, paclitaxel-stimulated ATPase activity, presence of 20% ergosterol); Homo sapiens [Kimura 2007]
- 0.0009 mM for paclitaxel/in (37°C, pH not specified in the publication); Homo sapiens [Eng 2010]
- 0.001 mM for ATP (pH 7.5, 37°C, paclitaxel-stimulated ATPase activity, presence of 20% campesterol); Homo sapiens [Kimura 2007]
- 0.001 mM for nicardipine/in (pH 7.5, 37°C, presence of 20% cholesterol); Homo sapiens [Kimura 2007]
- 0.0011 mM for ATP (pH 7.5, 37°C, paclitaxel-stimulated ATPase activity, presence of 20% sitosterol); Homo sapiens [Kimura 2007]
- 0.00121 mM for vinblastine/in (pH 7.4, 37°C, native enzyme); Homo sapiens [Sato 2009]
- 0.0013 mM for paclitaxel (pH 7.5, 37°C, presence of 5% cholesterol); Homo sapiens [Kimura 2007]
- 0.0013 mM for vinblastine/in (pH 7.5, 37°C, presence of 5% cholesterol); Homo sapiens [Kimura 2007]
- 0.0014 mM for ATP (pH 6.8, 37°C, presence of loratidine); Homo sapiens [Feng 2008]
- 0.0014 mM for ATP (pH 7.5, 37°C, paclitaxel-stimulated ATPase activity); Homo sapiens [Kimura 2007]
- 0.0014 mM for ATP (pH 7.5, 37°C, paclitaxel-stimulated ATPase activity, presence of 20% stigmasterol); Homo sapiens [Kimura 2007]
- 0.0014 mM for paclitaxel (pH 7.5, 37°C); Homo sapiens [Kimura 2007]
- 0.0015 mM for nicardipine/in (pH 7.5, 37°C, presence of 5% cholesterol); Homo sapiens [Kimura 2007]
- 0.0016 mM for ATP (pH 7.5, 37°C, paclitaxel-stimulated ATPase activity, presence of 20% cholesterol); Homo sapiens [Kimura 2007]
- 0.0016 mM for paclitaxel (pH 7.5, 37°C, presence of 20% cholesterol); Homo sapiens [Kimura 2007]
- 0.0016 mM for vinblastine/in (pH 7.5, 37°C, presence of 20% cholesterol); Homo sapiens [Kimura 2007]
- 0.0017 mM for vinblastine/in (pH 7.5, 37°C); Homo sapiens [Kimura 2007]
- 0.0019 mM for ATP; Saccharomyces cerevisiae [Golin 2007]
- 0.00191 mM for nicardipine/in (pH 7.4, 37°C, native enzyme); Homo sapiens [Sato 2009]
- 0.00198 mM for verapamil/in (presence of 0.4 mM schisandrol A, pH 7.4, 37°C); Homo sapiens [Fong 2007]
- 0.00201 mM for vinblastine/in (pH 7.4, 37°C, trypsin-cleaved enzyme); Homo sapiens [Sato 2009]
- 0.0022 mM for valinomycin/in (pH 7.5, 37°C, presence of 5% cholesterol); Homo sapiens [Kimura 2007]
- 0.0022 mM for verapamil (pH 7.5, 37°C, presence of 20% cholesterol); Homo sapiens [Kimura 2007]
- 0.0023 mM for verapamil/in (at pH 6.8 and 37°C); Homo sapiens [Meyer 2013]
- 0.00236 mM for vinblastine/in (pH 7.4, 37°C, chymotrypsin-cleaved enzyme); Homo sapiens [Sato 2009]
- 0.0025 mM for valinomycin/in (pH 7.5, 37°C); Homo sapiens [Kimura 2007]
- 0.0026 mM for nicardipine/in (pH 7.5, 37°C); Homo sapiens [Kimura 2007]
- 0.0027 mM for 2,5-dimethoxy-4-iodoamphetamine/in (at pH 6.8 and 37°C); Homo sapiens [Meyer 2013]
- 0.0027 mM for vincristine (pH 7.5, 37°C, presence of 5% cholesterol); Homo sapiens [Kimura 2007]
- 0.00271 mM for verapamil/in (presence of 0.4 mM gomisin A, pH 7.4, 37°C); Homo sapiens [Wan 2006]
- 0.0031 mM for calcein/in (37°C, pH not specified in the publication); Homo sapiens [Eng 2010]
- 0.0035 mM for valinomycin/in (pH 7.5, 37°C, presence of 20% cholesterol); Homo sapiens [Kimura 2007]
- 0.0037 mM for N-(1-phenylcyclohexyl)-3-ethoxypropanamine/in (at pH 6.8 and 37°C); Homo sapiens [Meyer 2013]
- 0.0037 mM for vincristine (pH 7.5, 37°C); Homo sapiens [Kimura 2007]
- 0.00377 mM for progesterone/in (presence of 0.4 mM schisandrol A, pH 7.4, 37°C); Homo sapiens [Fong 2007]
- 0.0038 mM for verapamil (pH 7.5, 37°C, presence of 5% cholesterol); Homo sapiens [Kimura 2007]
- 0.0039 mM for vincristine (pH 7.5, 37°C, presence of 20% cholesterol); Homo sapiens [Kimura 2007]
- 0.00397 mM for verapamil/in (presence of 0.04 mM schisandrol A, pH 7.4, 37°C); Homo sapiens [Fong 2007]
- 0.004 mM for ATP (pH 7.4, 37°C, presence of 3,6-bis(dimethylamino)-9-(N,N-diethyl-5-thiophene-2-carboxamide)thioxanthylium hexafluorophosphate); Mus musculus [Tombline 2006b]
- 0.004 mM for verapamil (pH 7.4, 37°C, EPR spin-labeled verapamil); Homo sapiens [Omote 2002]
- 0.004 mM for verapamil/in (37°C, pH not specified in the publication); Homo sapiens [Eng 2010]
- 0.0041 mM for verapamil (pH 7.5, 37°C); Homo sapiens [Kimura 2007]
- 0.0042 mM for vincristine/in; Mus musculus [Paul 1996a]
- 0.00423 mM for verapamil/in (pH 7.4, 37°C, native enzyme); Homo sapiens [Sato 2009]
- 0.00426 mM for progesterone/in (presence of 0.4 mM gomisin A, pH 7.4, 37°C); Homo sapiens [Wan 2006]
- 0.0044 mM for etoposide/in; Mus musculus [Paul 1996a]
- 0.0046 mM for 3,4-methylenedioxy-alpha-ethylphenethylamine/in (at pH 6.8 and 37°C); Homo sapiens [Meyer 2013]
- 0.0046 mM for N-isopropyl-1,2-diphenylethylamine/in (at pH 6.8 and 37°C); Homo sapiens [Meyer 2013]
- 0.0048 mM for progesterone/in (presence of 0.04 mM schisandrol A, pH 7.4, 37°C); Homo sapiens [Fong 2007]
- 0.005 mM for resveratrol-3-sulfate [side 1] (pH 7.4, 37°C, recombinant BCRP); Mus musculus [van de Wetering 2009]
- 0.00515 mM for verapamil/in (pH 7.4, 37°C); Homo sapiens [Wan 2006]
- 0.0053 mM for leukotriene C4/in; Homo sapiens [Zeng 2000]
- 0.0055 mM for vincristine/in; Homo sapiens [Paul 1996b]
- 0.00553 mM for verapamil/in (presence of 0.04 mM gomisin A, pH 7.4, 37°C); Homo sapiens [Wan 2006]
- 0.0057 mM for 2,4-dinitrophenyl S-glutathione/in; Homo sapiens [Zeng 2000]
- 0.0057 mM for etoposide/in; Homo sapiens [Paul 1996b]
- 0.00576 mM for vinblastine/in (pH 6.8, 37°C); Homo sapiens [Shirasaka 2006]
- 0.00579 mM for verapamil/in (pH 7.4, 37°C); Homo sapiens [Fong 2007]
- 0.006 mM for ATP (pH 7.4, 37°C, presence of 3,6-bis(dimethylamino)-9-(N,N-diethyl-5-thiophene-2-carboxamide)selenoxanthylium hexafluorophosphate); Mus musculus [Tombline 2006b]
- 0.006 mM for sertraline/in (at pH 6.8 and 37°C); Homo sapiens [Meyer 2013]
- 0.0061 mM for daunorubicin/in; Homo sapiens [Paul 1996b]
- 0.0063 mM for daunorubicin/in; Mus musculus [Paul 1996a]
- 0.007 mM for ATP (pH 7.4, 37°C, presence of 3,6-bis(dimethylamino)-9-(3-methoxyphenyl)-xanthylium hexafluorophosphate); Mus musculus [Tombline 2006b]
- 0.007 mM for rhodamine B (pH 7.5, 37°C, presence of 20% cholesterol); Homo sapiens [Kimura 2007]
- 0.0071 mM for glaucine/in (at pH 6.8 and 37°C); Homo sapiens [Meyer 2013]
- 0.00788 mM for quinidine (pH 6.8, 37°C); Homo sapiens [Shirasaka 2006]
- 0.008-0.01 mM for E217betaG (pH 7, 37°C, MRP1); Homo sapiens [Bodo 2003]
- 0.009 mM for ATP (pH 6.8, 37°C, presence of verapamil); Homo sapiens [Feng 2008]
- 0.009 mM for ATP (pH 7.4, 37°C, presence of 3,6-bis(dimethylamino)-9-(3-phenoxypropyl)-thioxanthylium hexafluorophosphate); Mus musculus [Tombline 2006b]
- 0.009 mM for rhodamine B (pH 7.5, 37°C, presence of 5% cholesterol); Homo sapiens [Kimura 2007]
- 0.0094 mM for ATP (pH 6.8, 37°C, presence of sertraline); Homo sapiens [Feng 2008]
- 0.01 mM for progesterone/in (presence of 0.04 mM gomisin A, pH 7.4, 37°C); Homo sapiens [Wan 2006]
- 0.01 mM for resveratrol disulfate (pH 7.4, 37°C, recombinant BCRP); Mus musculus [van de Wetering 2009]
- 0.01 mM for rhodamine 123 (pH 7.5, 37°C, presence of 20% cholesterol); Homo sapiens [Kimura 2007]
- 0.0109 mM for rhodamine B/in (pH 7.4, 37°C, trypsin-cleaved enzyme); Homo sapiens [Sato 2009]
- 0.0113 mM for ATP (pH 6.8, 37°C, presence of ritonavir); Homo sapiens [Feng 2008]
- 0.0114 mM for ATP (pH 6.8, 37°C, presence of loperamide); Homo sapiens [Feng 2008]
- 0.0115 mM for verapamil (pH 6.8, 37°C); Homo sapiens [Shirasaka 2006]
- 0.0118 mM for rhodamine 123/in (pH 7.4, 37°C, trypsin-cleaved enzyme); Homo sapiens [Sato 2009]
- 0.013 mM for estradiol 17-beta-D-glucuronide/in (mutant W995Y, pH 7.5, 37°C); Homo sapiens [Wittgen 2012]
- 0.0135 mM for rhodamine 123/in; Cricetulus griseus [Shapiro 1997]
- 0.0137 mM for ATP (pH 6.8, 37°C, presence of quinidine); Homo sapiens [Feng 2008]
- 0.014 mM for rhodamine B (pH 7.5, 37°C); Homo sapiens [Kimura 2007]
- 0.0142 mM for rhodamine B/in (pH 7.4, 37°C, chymotrypsin-cleaved enzyme); Homo sapiens [Sato 2009]
- 0.016 mM for 17beta-glucuronosyl [6,7-3H]oestradiol (vesicles from MRP3-Arg1297His transfected cells); Homo sapiens [Lee 2004]
- 0.016 mM for rhodamine 123 (pH 7.5, 37°C, presence of 5% cholesterol); Homo sapiens [Kimura 2007]
- 0.017 mM for estradiol 17-beta-D-glucuronide/in (mutant F368W, pH 7.5, 37°C); Homo sapiens [Wittgen 2012]
- 0.017 mM for estradiol 17-beta-D-glucuronide/in (wild-type, pH 7.5, 37°C); Homo sapiens [Wittgen 2012]
- 0.0175 mM for rhodamine 123/in (pH 7.4, 37°C, chymotrypsin-cleaved enzyme); Homo sapiens [Sato 2009]
- 0.018 mM for ATP (pH 7.4, 37°C, presence of 3,6-bis(dimethylamino)-9-(3-aminophenyl)-thioxanthylium hexafluorophosphate); Mus musculus [Tombline 2006b]
- 0.0194 mM for progesterone/in (pH 7.4, 37°C); Homo sapiens [Wan 2006]
- 0.02 mM for ATP (pH 7.4, 37°C, presence of verapamil); Mus musculus [Tombline 2006b]
- 0.0207 mM for progesterone/in (pH 7.4, 37°C); Homo sapiens [Fong 2007]
- 0.021 mM for ethidium bromide/in (in the presence of ATP, at pH 7.5 and 37°C); Streptomyces peucetius [Li 2014]
- 0.021 mM for rhodamine 123 (pH 7.5, 37°C); Homo sapiens [Kimura 2007]
- 0.0242 mM for 17beta-glucuronosyl [6,7-3H]oestradiol (vesicles from MRP3 cells); Homo sapiens [Lee 2004]
- 0.0256 mM for estradiol 17-beta-D-glucuronide/in; Homo sapiens [Zeng 2000]
- 0.026 mM for ATP (pH 7.4, 37°C, presence of rhodamine 6G); Mus musculus [Tombline 2006b]
- 0.0262 mM for ATP (pH 6.8, 37°C, presence of paroxetine); Homo sapiens [Feng 2008]
- 0.0298 mM for rhodamine B/in (pH 7.4, 37°C, native enzyme); Homo sapiens [Sato 2009]
- 0.03-0.035 mM for E217betaG (pH 7, 37°C, MRP3); Homo sapiens [Bodo 2003]
- 0.031 mM for estradiol 17-beta-D-glucuronide/in (mutant F368Y, pH 7.5, 37°C); Homo sapiens [Wittgen 2012]
- 0.0346 mM for [1,2,6,7-3H(N)]dehydroepiandrosterone-3-sulfate/in (vesicles from MRP3-Arg1297His transfected cells); Homo sapiens [Lee 2004]
- 0.0354 mM for rhodamine 123/in (pH 7.4, 37°C, native enzyme); Homo sapiens [Sato 2009]
- 0.0361 mM for ATP (pH 6.8, 37°C, presence of risperidone); Homo sapiens [Feng 2008]
- 0.037 mM for colchicine/in (37°C, pH not specified in the publication); Homo sapiens [Eng 2010]
- 0.038 mM for ATP; Mus musculus [Paul 1996a]
- 0.041 mM for ATP (pH 6.8, 37°C, presence of chlorpromazine); Homo sapiens [Feng 2008]
- 0.0444 mM for ATP (pH 6.8, 37°C, presence of midazoloam); Homo sapiens [Feng 2008]
- 0.0463 mM for [1,2,6,7-3H(N)]dehydroepiandrosterone-3-sulfate/in (vesicles from MRP3 cells); Homo sapiens [Lee 2004]
- 0.05 mM for ATP (pH 7.5, 37°C); Saccharomyces cerevisiae [Grigoras 2008]
- 0.0516 mM for ATP (pH 6.8, 37°C, presence of fluoxetine); Homo sapiens [Feng 2008]
- 0.054 mM for estradiol 17-beta-D-glucuronide/in (mutant W995F, pH 7.5, 37°C); Homo sapiens [Wittgen 2012]

References:
[Keppler 1997] Keppler, D.; König, J.; Buchler, M. The canalicular multidrug resistance protein, cMRP/MRP2, a novel conjugate export pump expressed in the apical membrane of hepatocytes (1997), Adv. Enzyme Regul., 37, 321-333.
[Shapiro 1997] Shapiro, A.B.; Ling, V. Positively cooperative sites for drug transport by P-glycoprotein with distinct specificities (1997), Eur. J. Biochem., 250, 130-137.
[Zeng 2000] Zeng, H.; Liu, G.; Rea, P.A.; Kruh, G.D. Transport of amphipathic anions by human multidrug resistance protein 3 (2000), Cancer Res., 60, 4779-4784.
[Paul 1996a] Paul, S.; Breuninger, L.M.; Tew, K.D.; Shen, H.; Kruh, G.D. ATP-dependent uptake of natural product cytotoxic drugs by membrane vesicles estabilshes MRP as a broad specificity transporter (1996), Proc. Natl. Acad. Sci. USA, 93, 6929-6934.
[Mao 2000] Mao, Q.; Deeley, R.G.; Vole, S.P.C. Functional reconstitution of substrate transport by purified multidrug resistance protein MRP1 (ABCC1) in phospholipid vesicles (2000), J. Biol. Chem., 275, 34166-34172.
[Loe 1997] Loe, D.W.; Stewart, R.K.; Massey, T.E.; Deeley, R.G.; Cole, S.P.C. ATP-dependent transport of aflatoxin B1 and its glutathione conjugate by the product of the multidrug resistance protein (MRP) gene (1997), Mol. Pharmacol., 51, 1034-1041.
[Paul 1996b] Paul, S.; Breuninger, L.M.; Kruh, G.D. ATP-dependent transport of lipophilic cytotoxic drugs by membrane vesicles prepared from MRP-overexpressing HL60/ADR cells (1996), Biochemistry, 35, 14003-14011.
[Steinfels 2004] Steinfels, E.; Orelle, C.; Fantino, J.R.; Dalmas, O.; Rigaud, J.L.; Denizot, F.; Di Pietro, A.; Jault, J.M. Characterization of YvcC (BmrA), a multidrug ABC transporter constitutively expressed in Bacillus subtilis (2004), Biochemistry, 43, 7491-7502.
[Wang 2001] Wang, E.J.; Casciano, C.N.; Clement, R.P.; Johnson, W.W. Evaluation of the interaction of loratadine and desloratadine with P-glycoprotein (2001), Drug Metab. Dispos., 29, 1080-1083.
[Lu 2001] Lu, P.; Liu, R.; Sharom, F.J. Drug transport by reconstituted P-glycoprotein in proteoliposomes. Effect of substrates and modulators, and dependence on bilayer phase state (2001), Eur. J. Biochem., 268, 1687-1697.
[Omote 2002] Omote, H.; Al-Shawi, M.K. A novel electron paramagnetic resonance approach to determine the mechanism of drug transport by P-glycoprotein (2002), J. Biol. Chem., 277, 45688-45694.
[Al-Shawi 2003] Al-Shawi, M.K.; Polar, M.K.; Omote, H.; Figler, R.A. Transition state analysis of the coupling of drug transport to ATP hydrolysis by P-glycoprotein (2003), J. Biol. Chem., 278, 52629-52640.
[Bodo 2003] Bodo, A.; Bakos, E.; Szeri, F.; Varadi, A.; Sarkadi, B. The role of multidrug transporters in drug availability, metabolism and toxicity (2003), Toxicol. Lett., 140-141, 133-143.
[Lee 2004] Lee, Y.M.; Cui, Y.; Koenig, J.; Risch, A.; Jaeger, B.; Drings, P.; Bartsch, H.; Keppler, D.; Nies, A.T. Identification and functional characterization of the natural variant MRP3-Arg1297His of human multidrug resistance protein 3 (MRP3/ABCC3) (2004), Pharmacogenetics, 14, 213-223.
[Kimura 2007] Kimura, Y.; Kioka, N.; Kato, H.; Matsuo, M.; Ueda, K. Modulation of drug-stimulated ATPase activity of human MDR1/P-glycoprotein by cholesterol (2007), Biochem. J., 401, 597-605.
[Wan 2006] Wan, C.K.; Zhu, G.Y.; Shen, X.L.; Chattopadhyay, A.; Dey, S.; Fong, W.F. Gomisin A alters substrate interaction and reverses P-glycoprotein-mediated multidrug resistance in HepG2-DR cells (2006), Biochem. Pharmacol., 72, 824-837.
[Tombline 2006b] Tombline, G.; Donnelly, D.J.; Holt, J.J.; You, Y.; Ye, M.; Gannon, M.K.; Nygren, C.L.; Detty, M.R. Stimulation of P-glycoprotein ATPase by analogues of tetramethylrosamine: coupling of drug binding at the "R" site to the ATP hydrolysis transition state (2006), Biochemistry, 45, 8034-8047.
[Golin 2007] Golin, J.; Kon, Z.N.; Wu, C.; Martello, J.; Hanson, L.; Supernavage, S.; Ambudkar, S.V.; Sauna, Z.E. Complete Inhibition of the Pdr5p multidrug efflux pump ATPase activity by its transport substrate clotrimazole suggests that GTP as well as ATP may be used as an energy source (2007), Biochemistry, 46, 13109-13119.
[Tombline 2008] Tombline, G.; Holt, J.J.; Gannon, M.K.; Donnelly, D.J.; Wetzel, B.; Sawada, G.A.; Raub, T.J.; Detty, M.R. ATP occlusion by P-glycoprotein as a surrogate measure for drug coupling (2008), Biochemistry, 47, 3294-3307.
[Grigoras 2008] Grigoras, I.; Lazard, M.; Plateau, P.; Blanquet, S. Functional characterization of the Saccharomyces cerevisiae ABC-transporter Yor1p overexpressed in plasma membranes (2008), Biochim. Biophys. Acta, 1778, 68-78.
[Shirasaka 2006] Shirasaka, Y.; Onishi, Y.; Sakurai, A.; Nakagawa, H.; Ishikawa, T.; Yamashita, S. Evaluation of human P-glycoprotein (MDR1/ABCB1) ATPase activity assay method by comparing with in vitro transport measurements: Michaelis-Menten kinetic analysis to estimate the affinity of P-glycoprotein to drugs (2006), Biol. Pharm. Bull., 29, 2465-2471.
[Feng 2008] Feng, B.; Mills, J.B.; Davidson, R.E.; Mireles, R.J.; Janiszewski, J.S.; Troutman, M.D.; de Morais, S.M. In vitro P-glycoprotein assays to predict the in vivo interactions of P-glycoprotein with drugs in the central nervous system (2008), Drug Metab. Dispos., 36, 268-275.
[Lekostaj 2008] Lekostaj, J.K.; Amoah, L.E.; Roepe, P.D. A single S1034C mutation confers altered drug sensitivity to PfMDR1 ATPase activity that is characteristic of the 7G8 isoform (2008), Mol. Biochem. Parasitol., 157, 107-111.
[Collnot 2007] Collnot, E.M.; Baldes, C.; Wempe, M.F.; Kappl, R.; Huettermann, J.; Hyatt, J.A.; Edgar, K.J.; Schaefer, U.F.; Lehr, C.M. Mechanism of inhibition of P-glycoprotein mediated efflux by vitamin E TPGS: influence on ATPase activity and membrane fluidity (2007), Mol. Pharmacol., 4(3), 465-474.
[Fong 2007] Fong, W.F.; Wan, C.K.; Zhu, G.Y.; Chattopadhyay, A.; Dey, S.; Zhao, Z.; Shen, X.L. Schisandrol A from Schisandra chinensis reverses P-glycoprotein-mediated multidrug resistance by affecting Pgp-substrate complexes (2007), Planta Med., 73, 212-220.
[Eckford 2008] Eckford, P.D.; Sharom, F.J. Interaction of the P-glycoprotein multidrug efflux pump with cholesterol: effects on ATPase activity, drug binding and transport (2008), Biochemistry, 47, 13686-13698.
[Szeri 2009] Szeri, F.; Ilias, A.; Pomozi, V.; Robinow, S.; Bakos, E.; Varadi, A. The high turnover Drosophila multidrug resistance-associated protein shares the biochemical features of its human orthologues (2009), Biochim. Biophys. Acta, 1788, 402-409.
[Wesolowska 2009] Wesolowska, O.; Hendrich, A.B.; Laniapietrzak, B.; Wisniewski, J.; Molnar, J.; Ocsovszki, I.; Michalak, K. Perturbation of the lipid phase of a membrane is not involved in the modulation of MRP1 transport activity by flavonoids (2009), Cell. Mol. Biol. Lett., 14, 199-221.
[Jimenez-Alonso 2008] Jimenez-Alonso, S.; Perez-Lomas, A.L.; Estevez-Braun, A.; Munoz Martinez, F.; Chavez Orellana, H.; Ravelo, A.G.; Gamarro, F.; Castanys, S.; Lopez, M. Bis-pyranobenzoquinones as a new family of reversal agents of the multidrug resistance phenotype mediated by P-glycoprotein in mammalian cells and the protozoan parasite Leishmania (2008), J. Med. Chem., 51, 7132-7143.
[Gannon 2009] Gannon, M.K.; Holt, J.J.; Bennett, S.M.; Wetzel, B.R.; Loo, T.W.; Bartlett, M.C.; Clarke, D.M.; Sawada, G.A.; Higgins, J.W.; Tombline, G.; Raub, T.J.; Detty, M.R. Rhodamine inhibitors of P-glycoprotein: an amide/thioamide switch for ATPase activity (2009), J. Med. Chem., 52, 3328-3341.
[van de Wetering 2009] van de Wetering, K.; Burkon, A.; Feddema, W.; Bot, A.; de Jonge, H.; Somoza, V.; Borst, P. Intestinal breast cancer resistance protein (BCRP)/Bcrp1 and multidrug resistance protein 3 (MRP3)/Mrp3 are involved in the pharmacokinetics of resveratrol (2009), Mol. Pharmacol., 75, 876-885.
[Russel 2008] Russel, F.G.; Koenderink, J.B.; Masereeuw, R. Multidrug resistance protein 4 (MRP4/ABCC4): a versatile efflux transporter for drugs and signalling molecules (2008), Trends Pharmacol. Sci., 29, 200-207.
[Namanja 2009] Namanja, H.A.; Emmert, D.; Pires, M.M.; Hrycyna, C.A.; Chmielewski, J. Inhibition of human P-glycoprotein transport and substrate binding using a galantamine dimer (2009), Biochem. Biophys. Res. Commun., 388, 672-676.
[Hemauer 2009] Hemauer, S.J.; Patrikeeva, S.L.; Nanovskaya, T.N.; Hankins, G.D.; Ahmed, M.S. Opiates inhibit paclitaxel uptake by P-glycoprotein in preparations of human placental inside-out vesicles (2009), Biochem. Pharmacol., 78, 1272-1278.
[Zhang 2010] Zhang, L.; Ma, S. Efflux pump inhibitors: a strategy to combat P-glycoprotein and the NorA multidrug resistance pump (2010), ChemMedChem, 5, 811-822.
[El-Readi 2010] El-Readi, M.Z.; Hamdan, D.; Farrag, N.; El-Shazly, A.; Wink, M. Inhibition of P-glycoprotein activity by limonin and other secondary metabolites from Citrus species in human colon and leukaemia cell lines (2010), Eur. J. Pharmacol., 626, 139-145.
[Sato 2009] Sato, T.; Kodan, A.; Kimura, Y.; Ueda, K.; Nakatsu, T.; Kato, H. Functional role of the linker region in purified human P-glycoprotein (2009), FEBS J., 276, 3504-3516.
[Wittgen 2012] Wittgen, H.G.; van den Heuvel, J.J.; Krieger, E.; Schaftenaar, G.; Russel, F.G.; Koenderink, J.B. Phenylalanine 368 of multidrug resistance-associated protein 4 (MRP4/ABCC4) plays a crucial role in substrate-specific transport activity (2012), Biochem. Pharmacol., 84, 366-373.
[Eng 2010] Eng, K.T.; Berdis, A.J. A novel non-natural nucleoside that influences P-glycoprotein activity and mediates drug resistance (2010), Biochemistry, 49, 1640-1648.
[Ohnuma 2011] Ohnuma, S.; Chufan, E.; Nandigama, K.; Jenkins, L.M.; Durell, S.R.; Appella, E.; Sauna, Z.E.; Ambudkar, S.V. Inhibition of multidrug resistance-linked P-glycoprotein (ABCB1) function by 5-fluorosulfonylbenzoyl 5-adenosine: evidence for an ATP analogue that interacts with both drug-substrate-and nucleotide-binding sites (2011), Biochemistry, 50, 3724-3735.
[Siarheyeva 2010] Siarheyeva, A.; Liu, R.; Sharom, F.J. Characterization of an asymmetric occluded state of P-glycoprotein with two bound nucleotides: implications for catalysis (2010), J. Biol. Chem., 285, 7575-7586.
[Swartz 2014] Swartz, D.J.; Mok, L.; Botta, S.K.; Singh, A.; Altenberg, G.A.; Urbatsch, I.L. Directed evolution of P-glycoprotein cysteines reveals site-specific, non-conservative substitutions that preserve multidrug resistance (2014), Biosci. Rep., 34, e00116.
[Li 2014] Li, W.; Sharma, M.; Kaur, P. The DrrAB efflux system of Streptomyces peucetius is a multidrug transporter of broad substrate specificity (2014), J. Biol. Chem., 289, 12633-12646.
[Chan 2012] Chan, K.F.; Wong, I.L.; Kan, J.W.; Yan, C.S.; Chow, L.M.; Chan, T.H. Amine linked flavonoid dimers as modulators for P-glycoprotein-based multidrug resistance: structure-activity relationship and mechanism of modulation (2012), J. Med. Chem., 55, 1999-2014.
[Meyer 2013] Meyer, M.R.; Orschiedt, T.; Maurer, H.H. Michaelis-Menten kinetic analysis of drugs of abuse to estimate their affinity to human P-glycoprotein (2013), Toxicol. Lett., 217, 137-142.
[Revalde 2015] Revalde, J.; Li, Y.; Hawkins, B.; Rosengren, R.; Paxton, J. Heterocyclic cyclohexanone monocarbonyl analogs of curcumin can inhibit the activity of ATP-binding cassette transporters in cancer multidrug resistance (2015), Biochem. Pharmacol., 93, 305-317 .
[Murakami 2017] Murakami, M.; Ohnuma, S.; Fukuda, M.; Chufan, E.E.; Kudoh, K.; Kanehara, K.; Sugisawa, N.; Ishida, M.; Naitoh, T.; Shibata, H.; Iwabuchi, Y.; Ambudkar, S.V.; Unno, M. Synthetic analogs of curcumin modulate the function of multidrug resistance-linked ATP-binding cassette transporter ABCG2 (2017), Drug Metab. Dispos., 45, 1166-1177 .